PES1 (pescadillo homolog 1, containing BRCT domain (zebrafish))
Signalling relations curated in SPIKE. Organism: Homo sapiens.

Interacts with: ARRB1 (Y2H) [PMID 17145710, 17353931]; ARRB2 (Y2H) [PMID 17145710, 17353931]